L-isoleucine biosynthesis in Bacteroides thetaiotaomicron (strain ATCC 29148 / DSM 2079 / JCM 5827 / CCUG 10774 / NCTC 10582 / VPI-5482 / E50)

Class: Amino-acid biosynthesis

Sub-pathway: L-isoleucine from 2-oxobutanoate
Step 3 of 4: Dihydroxy-acid dehydratase, gene ilvD (BT_2078), UniProt Q8A608, EC 4.2.1.9
  (2R)-2,3-dihydroxy-3-methylbutanoate => 3-methyl-2-oxobutanoate + H2O [RHEA:24809]
  (2R,3R)-2,3-dihydroxy-3-methylpentanoate => (S)-3-methyl-2-oxopentanoate + H2O [RHEA:27694]
  Cofactors: [2Fe-2S] cluster, Mg(2+)
  Evidence for the pathway: by sequence model
